An enzyme

## Reaction
  CMP-N-acetyl-beta-neuraminate + beta-D-galactosyl-(1->4)-N-acetyl-beta-D-glucosaminyl-R = CMP + N-acetyl-alpha-neuraminyl-(2->3)-beta-D-galactosyl-(1->4)-N-acetyl-beta-D-glucosaminyl-R

## Reactions in KEGG
  CMP-N-acetylneuraminate + Lc4Cer <=> CMP + 3'-isoLM1 (R06153)
  CMP-N-acetylneuraminate + beta-D-Galactosyl-1,4-N-acetyl-D-glucosaminyl-glycoprotein <=> CMP + alpha-N-Acetylneuraminyl-2,3-beta-D-galactosyl-1,4-N-acetyl-D-glucosaminyl-glycoprotein (R04596)
  CMP-N-acetylneuraminate + beta-D-Galactosyl-(1->4)-N-acetyl-beta-D-glucosaminyl-(1->3)-beta-D-galactosyl-(1->4)-beta-D-glucosyl-(1<->1)-ceramide <=> CMP + alpha-N-Acetylneuraminyl-2,3-beta-D-galactosyl-1,4-N-acetyl-beta-D-glucosaminyl-1,3-beta-D-galactosyl-1,4-D-glucosylceramide (R04656)
  CMP-N-acetylneuraminate + Paragloboside <=> CMP + Sialyl-3-paragloboside (R06026)
  CMP-N-acetylneuraminate + nLc6Cer <=> CMP + VI3NeuAc-nLc6Cer (R06037)
  CMP-N-acetylneuraminate + G13054 <=> CMP + G05914 (R09297)

## Substrates
  CMP-N-acetyl-beta-neuraminate; beta-D-galactosyl-(1->4)-N-acetyl-beta-D-glucosaminyl-R

## Products
  CMP; N-acetyl-alpha-neuraminyl-(2->3)-beta-D-galactosyl-(1->4)-N-acetyl-beta-D-glucosaminyl-R

## Pathways
  Various types of N-glycan biosynthesis (map00513)
  Other types of O-glycan biosynthesis (map00514)
  Mannose type O-glycan biosynthesis (map00515)
  Glycosaminoglycan biosynthesis - keratan sulfate (map00533)
  Glycosphingolipid biosynthesis - lacto and neolacto series (map00601)
  Metabolic pathways (map01100)

Name of this enzyme: N-acetyllactosaminide alpha-2,3-sialyltransferase
EC 2.4.3.6
Class: Transferases > Glycosyltransferases > Sialyltransferases
Systematic name: CMP-N-acetyl-beta-neuraminate:beta-D-galactosyl-(1->4)-N-acetyl-beta-D-glucosaminyl-R (2->3)-N-acetyl-alpha-neuraminyltransferase (configuration-inverting)
Also called: cytidine monophosphoacetylneuraminate-beta-galactosyl(1->4)acetylglucosaminide alpha2->3-sialyltransferase; alpha2->3 sialyltransferase (ambiguous); SiaT (ambiguous); CMP-N-acetylneuraminate:beta-D-galactosyl-1,4-N-acetyl-D-glucosaminyl-glycoprotein alpha-2,3-N-acetylneuraminyltransferase; neolactotetraosylceramide alpha-2,3-sialyltransferase; CMP-N-acetylneuraminate:beta-D-galactosyl-(1->4)-N-acetyl-D-glucosaminyl-glycoprotein alpha-(2->3)-N-acetylneuraminyltransferase

## Comment
  The enzyme recognizes the sequence beta-D-galactosyl-(1->4)-N-acetyl-D-glucosaminyl (known as type 2 histo-blood group precursor disaccharide) in non-reducing termini of glycan moieties in glycoproteins and glycolipids. The enzyme from chicken brain was shown to act on neolactotetraosylceramide, producing ganglioside LM1 [2].

## Orthologs
  N-acetyllactosaminide alpha-2,3-sialyltransferase (sialyltransferase 10) (ST3GAL6, K03792): human ST3GAL6
  N-acetyllactosaminide alpha-2,3-sialyltransferase (sialyltransferase 6) (ST3GAL3, K00781): human ST3GAL3
  beta-galactoside alpha-2,3-sialyltransferase (sialyltransferase 4C) (ST3GAL4, K03494): human ST3GAL4
  N-acetyllactosaminide alpha-2,3-sialyltransferase (lst, K00785)

## History
  EC 2.4.3.6 created 1984 as EC 2.4.99.6, modified 1986 (EC 2.4.99.10 created 1986, incorporated 2017), transferred 2022 to EC 2.4.3.6

## References
  Van den Eijnden DH and Schiphorst WE. Detection of beta-galactosyl(1 leads to 4)N-acetylglucosaminide alpha(2 leads to 3)-sialyltransferase activity in fetal calf liver and other tissues. J Biol Chem 256:3159-62 (1981) PMID:7204397
  Basu M et al. Biosynthesis in vitro of sialyl(alpha 2-3)neolactotetraosylceramide by a sialyltransferase from embryonic chicken brain. J Biol Chem 257:12765-9 (1982) PMID:7130178
